Relations of Homo sapiens MCM4 in Comparative Toxicogenomics Database, through Pathway Commons
Pathway Commons computed the links between genes from records about chemicals. Many just mean that two genes share a chemical or a treatment in the cited papers.

MCM4 has its expression controlled by EGF [PMID 24758408]; PIK3CA [PMID 20453058]; PPARA [PMID 19710929].
MCM4 is affected by (-)-demecolcine [PMID 23649840]; 17beta-estradiol [PMID 24758408, 32145629]; 2,2',4,4'-Tetrabromodiphenyl ether [PMID 31675489]; 2,3,7,8-tetrachlorodibenzodioxine [PMID 21802500, 32109520]; 2,4,6-tribromophenol [PMID 31675489]; 2,4-dibromophenyl 2,4,6-tribromophenyl ether [PMID 31675489]; 3,3',5,5'-tetrabromobisphenol A [PMID 31675489]; 4-hydroxynon-2-enal [PMID 12419474]; 5-aza-2'-deoxycytidine [PMID 17630775]; 5-fluorouracil [PMID 15205334]; Arsenic Trioxide [PMID 19364129, 20458559, 25419056]; Atropine [PMID 17390078]; Copper [PMID 20971185, 30911355]; DDT [PMID 25014179]; Enterolactone [PMID 19167446]; FR900359 [PMID 37730182]; GW 3965 [PMID 31437187]; GW 4064 [PMID 31437187]; Glyphosate [PMID 31295307]; L-ascorbic acid [PMID 17639512]; Manganese [PMID 17175027]; N(alpha)-methyl-L-tryptophan [PMID 31054353]; N-methyl-4-phenylpyridinium [PMID 24810058]; N-methyl-N'-nitro-N-nitrosoguanidine [PMID 12634122]; Nonylphenol [PMID 33516137].
MCM4 is affected by Resveratrol [PMID 15767336, 19167446]; Vincristine [PMID 23649840]; Zinc deficiency [PMID 22171008]; acrylamide [PMID 28959563, 32763439]; aflatoxin B1 [PMID 22100608]; all-trans-retinoic acid [PMID 21934132, 33167477]; aristolochic acid A [PMID 33212167]; arsenite(3-) [PMID 22959463]; avobenzone [PMID 31016361]; azathioprine [PMID 22623647]; azoxystrobin [PMID 33512557]; benzo[a]pyrene [PMID 21632981, 21802500, 32234424, 33411230]; benzo[a]pyrene diol epoxide I [PMID 20382639]; bis(2-chloroethyl) sulfide [PMID 25102026]; bis(2-ethylhexyl) phthalate [PMID 31163220]; bisphenol A [PMID 21786754, 25181051, 29027980, 29275510, 30816183, 30903817 and 4 more]; cadmium atom [PMID 21120746]; cadmium dichloride [PMID 24527689]; caffeine [PMID 35688186]; calcitriol [PMID 21592394]; cannabidiol [PMID 36519830]; chelator [PMID 30911355]; cisplatin [PMID 21858171]; cobalt dichloride [PMID 19320972, 19376846]; copper(II) oxide [PMID 22077320].
MCM4 is affected by coumarin [PMID 35688186]; coumestrol [PMID 19167446]; cyclosporin A [PMID 19159671, 20106945, 21632981, 25562108]; dioxygen [PMID 17175027, 26516004]; doxorubicin [PMID 15205334, 29803840]; equol [PMID 16865672]; formaldehyde [PMID 23649840]; geldanamycin [PMID 26705709]; hydrogen chloride [PMID 15046208]; hydrogen peroxide [PMID 12419474]; irinotecan [PMID 15956246]; ivermectin [PMID 32959892]; lead(0) [PMID 19921347]; lithium chloride [PMID 17440966]; manganese(II) chloride [PMID 17175027]; methylmercury chloride [PMID 28001369]; nickel dichloride [PMID 17312168]; paracetamol [PMID 22230336]; parathion [PMID 17390078]; perfluorooctanoic acid [PMID 26879310]; pirinixic acid [PMID 19710929]; piroxicam [PMID 21858171]; quercetin [PMID 17639512, 23727915]; silicon dioxide [PMID 23806026]; silver(1+) nitrate [PMID 22831968].
MCM4 is affected by simvastatin [PMID 17428261]; sodium arsenite [PMID 28595984, 29361514, 34032870]; sunitinib [PMID 31533062]; tamoxifen [PMID 24758408]; tert-butyl hydroperoxide [PMID 12419474]; testosterone [PMID 21592394]; thapsigargin [PMID 22378314]; trichostatin A [PMID 23770000]; troglitazone [PMID 19140230]; tunicamycin [PMID 22378314]; urethane [PMID 28818685]; valproic acid [PMID 28001369]; zoledronic acid [PMID 20977926].